13-LOX and 13-HPL pathway

Organism: Oryza sativa
Source: Plant Reactome R-OSA-1119618; GO: lipoxygenase pathway (GO:0019372)

13-LOX and 13-HPL pathway: 13-lipoxygenase and 13-hydroperoxide lyase pathway
Developed by Gramene.org

Parent pathway: Secondary metabolism

Steps in order:

(1) O2+linolenate->13-HPOT
Inputs: ALA + O2
Outputs: 13-HPOT
Takes place in: cytosol
Enzyme or catalyst: Linoleate 13S-lipoxygenase., linoleate 13S-lipoxygenase activity (EC 1.13.11.12)
Linolenate is converted into 13-HPOT by enzymatic activity of lipoxygenase.
Where:
  ALA = alpha-linolenic acid
  13-HPOT = (9Z,11E,13S,15Z)-13-hydroperoxyoctadeca-9,11,15-trienoic acid
  Linoleate 13S-lipoxygenase. = any of lipoxygenase protein (LOC_OS03G08220.1) (Os03g0179900), lipoxygenase protein (LOC_OS04G37430.1) (Os04g0447100), lipoxygenase (LOC_OS02G10120.1) (Os02g0194700), lipoxygenase (LOC_OS08G39850.1) (CM-LOX2), lipoxygenase 2.2 (LOC_OS12G37320.1), lipoxygenase (LOC_OS08G39840.1) (CM-LOX1), lipozygenase protein (LOC_OS12G37350.1), lipoxygenase 2.1 (LOC_OS12G37260.1) (Os12g0559200)
Follows, from another pathway: a phosphatidylcholine+H2O->a 1-acyl-2-lyso-glycerophosphocholine+linolenate (in Jasmonic acid biosynthesis)
Leads to: step 2
Leads on, in another pathway, to: 13-HPOT->H2O+12,13(S)-epoxylinolenate (in Jasmonic acid biosynthesis)

(2) 13-HPOT->12-oxo-cis-9-dodecenoate+cis-3-hexenal
Inputs: 13-HPOT
Outputs: 12-oxo-cis-9-dodecenoate + cis-3-hexenal
Takes place in: cytosol
Leads to: step 8, step 5, step 3

(3) cis-3-hexenal->trans-2-hexenal
Inputs: cis-3-hexenal
Outputs: trans-2-hexenal
Takes place in: cytosol
Spontaneous reaction
Leads to: step 4

(4) trans-2-hexenal->trans-2-hexenol
Inputs: trans-2-hexenal
Outputs: trans-2-hexenol
Takes place in: cytosol

(5) cis-3-hexenal->cis-3-hexenol
Inputs: cis-3-hexenal
Outputs: cis-3-hexenol
Takes place in: cytosol
Where:
  cis-3-hexenol = (Z)-hex-3-en-1-ol

(6) Lipoxygenase
Inputs: LINA + O2
Outputs: 13-HPOD
Takes place in: cytosol
Enzyme or catalyst: Linoleate 13S-lipoxygenase., linoleate 13S-lipoxygenase activity (EC 1.13.11.12)
Linoleate is converted into 13-HPOD by enzymatic activity of Linoleate 13S-lipoxygenase.
Where:
  LINA = linoleic acid
  13-HPOD = 13(S)-HPODE
Leads to: step 7
Leads on, in another pathway, to: 13-HPOD->etheroleate+H2O (in Divinyl ether biosynthesis II (13-LOX))

(7) 13-HPOD->12-oxo-cis-9-dodecenoate+hexanal
Inputs: 13-HPOD
Outputs: 12-oxo-cis-9-dodecenoate + hexanal
Takes place in: cytosol
Leads to: step 8

(8) 12-oxo-cis-9-dodecenoate->12-oxo-trans-10-dodecenoate
Inputs: 12-oxo-cis-9-dodecenoate
Outputs: 12-oxo-trans-10-dodecenoate
Takes place in: cytosol
Where:
  12-oxo-trans-10-dodecenoate = 12-oxo-trans-10-dodecenoic acid

Members (8): CM-LOX1, CM-LOX2, LOC_Os12g37320, LOC_Os12g37350, Os02g0194700, Os03g0179900, Os04g0447100, Os12g0559200